Organism: Homo sapiens
Source: UniProt family, subfamily

Members (4):
1. PDE4A, PDE4B, PDE4C, PDE4D

Category: PDE4